A lipid-related gene of Arabidopsis thaliana (LIPID MAPS Proteome Database).

GO component: plasmodesma (IDA)
Domains: Neutral/alkaline nonlysosomal ceramidase

The entry described above is NCER2, Neutral/alkaline non-lysosomal ceramidase (Arabidopsis thaliana).